RHEA:80403: (2E,6E)-farnesyl diphosphate + H2O = selina-6-en-4-ol + diphosphate

Left side:
- (2E,6E)-farnesyl diphosphate [2-trans,6-trans-farnesyl diphosphate(3−)]: CHEBI:175763; formula C15H25O7P2, charge -3; SMILES CC(C)=CCC/C(C)=C/CC/C(C)=C/COP(=O)([O-])OP(=O)([O-])[O-]
- H2O [water]: CHEBI:15377; formula H2O, charge 0; SMILES O
Right side:
- selina-6-en-4-ol: CHEBI:231497; formula C15H26O, charge 0; SMILES CC(C)C1=C[C@@H]2[C@](C)(CCC[C@]2(C)O)CC1
- diphosphate [diphosphate(3−)]: CHEBI:33019; formula HO7P2, charge -3; SMILES O=P([O-])([O-])OP(=O)([O-])O
Reaction SMILES (left to right): CC(C)=CCC/C(C)=C/CC/C(C)=C/COP(=O)([O-])OP(=O)([O-])[O-].[H]O[H]>>CC(C)C1=C[C@@H]2[C@](C)(CCC[C@]2(C)O)CC1.O=P([O-])([O-])OP(=O)([O-])O
Status: approved, chemically balanced.

Enzymes curated in Swiss-Prot (1 proteins, 1 organisms):
- Cannabis sativa (Hemp) (Marijuana): TPS7FN, Delta-selinene synthase TPS7FN (A0A1V0QSF6; physiological direction left-to-right; experimental; PMID:28355238)

Literature: PMID:28355238
